Organism: Rattus norvegicus
Source: PhosphoSitePlus regulatory sites

Modified sites with a known effect (1):
- S783 phosphorylation: PKNEVHKsTQALHNT | function: activity, inhibited | PMID 33571596

Protein: Hcn1 (hyperpolarization-activated cyclic nucleotide-gated potassium channel 1)
Protein type: Membrane protein, integral; Membrane protein, multi-pass
UniProt: Q9JKB0
